GIT1: pathway-derived functional interactions
Reactome functional interaction network. Organism: Homo sapiens.

- GIT1 acts on [activation] CDC42.
- GIT1 acts on [catalysis, same complex, shared input] RAC1.
- GIT1 acts on [catalysis] MYL12A.
- GIT1 is acted on by [activation, same complex] ITGA2B, ITGB3.
- GIT1 is acted on by [catalysis, same complex, shared input] EFNB1, EFNB2, EFNB3, EPHB1, EPHB2, EPHB3, EPHB4, EPHB6, FYN, SRC.
- GIT1 is acted on by [catalysis] CAMK1.
- GIT1 is functionally linked, without direction, to [activation, inhibition] ARF6.
- GIT1 is functionally linked, without direction, to [same complex, same reaction, shared input] EFNA1, EPHA2.
- GIT1 is functionally linked, without direction, to [same complex, same reaction] NCK1.
- GIT1 is functionally linked, without direction, to [same complex, shared input] ARHGEF7, FN1, NCK2, PAK1, PAK3, PXN.
- GIT1 is functionally linked, without direction, to [same complex] PLCG1.
- GIT1 is functionally linked, without direction, to [same reaction] CALM3.
- GIT1 is functionally linked, without direction, to [shared input] AURKA.